MNXR186980: octanoyl:GcvH transferase

Reaction: Octanoyl-ACP (MNXM728540) + [glycine cleavage system lipoyl-carrier protein]-L-lysine (MNXM97327) = ACP (MNXM740696)
Not balanced or not checked.
Compounds:
- Octanoyl-ACP (MNXM728540; seedM:cpd11470)
- [glycine cleavage system lipoyl-carrier protein]-L-lysine (MNXM97327; metacycM:Gcv-H), C6H13N2O*2, charge 1, SMILES [*]N[C@@H](CCCC[NH3+])C([*])=O
- ACP (MNXM740696; seedM:cpd11493)

The same reaction in each source database:
- ModelSEED rxn46633 (octanoyl:GcvH transferase): Octanoyl-ACP + Gcv-H = H+ + ACP
